Pathway figure: Plant-derived vesicle-like nanoparticles for immunomodulation: Mechanisms and applications
Paper: Plant-derived vesicle-like nanoparticles for immunomodulation: Mechanisms and applications. Simin Wang, et al. Bioact Mater. 2026 Jan;55(NA). PMC12481952, F5
Automatic matches of the figure's words to Homo sapiens gene names (unchecked): APC, CD86, CD80, CD28, CD4, CXCR3, ZBTB7B, AHR, DPT

Caption: The mechanism of PVLNs in regulating the pathways of T cell activation, differentiation, recruitment, and reprogramming
